Reaction: L-2-aminoadipate-6-semialdehyde:NADP+ 6-oxidoreductase
KEGG reaction R04390

## Equation
alpha-Aminoadipoyl-S-acyl enzyme + NADPH + H+ <=> L-2-Aminoadipate 6-semialdehyde + Holo-Lys2 + NADP+

## Compounds
  NADPH (C00005, C21H30N7O17P3)
  NADP+ (C00006, C21H29N7O17P3)
  H+ (C00080, H)
  L-2-Aminoadipate 6-semialdehyde (C04076, C6H11NO3)
  alpha-Aminoadipoyl-S-acyl enzyme (C05535, C6H10NO3SR)
  Holo-Lys2 (C11482, HSR)

## Substrate-product pairs
  NADPH / NADP+ (RC00001)
  alpha-Aminoadipoyl-S-acyl enzyme / Holo-Lys2 (RC00039)
  L-2-Aminoadipate 6-semialdehyde / alpha-Aminoadipoyl-S-acyl enzyme (RC00184)

## Pathways
  Lysine biosynthesis (map00300)
  Metabolic pathways (map01100)
  Biosynthesis of secondary metabolites (map01110)

## Modules
  Lysine biosynthesis, AAA pathway, 2-oxoglutarate => 2-aminoadipate => lysine (M00030)

## Enzymes
  L-2-aminoadipate reductase (EC 1.2.1.95)

## Orthologs
  L-2-aminoadipate reductase (LYS2, K00143): budding yeast LYS2

## Comment
  the last step of three-step reaction (see R03098+R04863+R04390)
  for reverse direction, one-step reaction (see R03103)
